Influenza A Virus production increased
Key event 2192, AOP-Wiki

Level of organisation: Molecular
Cell type: respiratory epithelial cell
Organ: respiratory tract
Component: process protein import into nucleus (GO:0006606), object viral RNA-directed RNA polymerase complex (GO:0031381), action occurrence
Component: process transcription, RNA-templated (GO:0001172), object segmented viral genome (GO:0019017), action occurrence
Component: process viral mRNA export from host cell nucleus (GO:0046784), action occurrence
Component: process virus maturation (GO:0019075), action occurrence
Upstream events: Immune mechanisms antagonized by viral proteins
Downstream events: Influenza A Virus (IAV) budding

Part of:
- Binding of Influenza A Virus (IAV) to Sialic Acid Glycan Receptor leads to viral infection proliferation (AOP 506, as key event)

How it works:
The major stages of Influenza A virus (IAV) replication, which could each be multiple KE's on their own but are summarized here, include trafficking to the host cell nucleus, replication of vRNAs, viral mRNA transcription, assembly and trafficking of vRNPs, ER targeting and maturation, and HA proteolytic activation at the Golgi or Plasma membrane (1).
The current model of IAV replication is vRNP entry into the nucleus via the importin-alpha-importin-beta nuclear import pathway within one hour (1-9). However, this step has been shown to contribute to host restriction so it is worth noting that a majority of this work has been performed in immortalized cell lines from various species (1).
Replication of vRNAs occurs in two steps- transcription of the reverse complement (cRNA) followed by transcription of new genome copies using the cRNAs as templates- in the nucleus facilitated by the heterotrimeric viral RNA-dependent RNA polymerase (1). The transcription process is unprimed and reliant on 13 conserved nucleotides at the 5’ end and 12 nucleotides at the 3’ end of each segment that are partially complementary and form a double-stranded “promoter” by base-pairing (10). This “promoter” is recognized by the viral RNA polymerase and the template is transcribed.
Viral mRNA transcription, in contrast, is primed by a process known as “cap- snatching” from host mRNAs (11,12) and polyadenylated through stuttering (13,14). Two segments- M and NS- are spliced (15). NS transcripts have a balanced ratio of spliced to un spliced throughout infection but the ratio of spliced M (M2) increases through infection, although the efficiency differs between strains and also functions in host restriction (16-19).
Following nuclear export, translation of the viral mRNAs is divided between cytosolic ribosomes (internal proteins PB1, PB2, PA, NP, NS1, NS2, and M1) and ER- associated ribosomes (membrane proteins- HA, NA, and M2) (1). The NP and polymerase subunits (PB1, PB2, PA) traffic back to the nucleus to assist in viral mRNA transcription and vRNA replication (1) while NS1 is also trafficked to the nucleus to inhibit interferon signaling (see KE 2180). vRNPs are trafficked to the plasma membrane to meet the other proteins for viral assembly by Rab11, which associates with Pb2 to ensure that all new virions incorporated vRNPs carrying a polymerase (20).
During translocation within the ER, the N-terminus of HA and M2 is directly translocated into the ER lumen, while the NA C-terminus is positioned in the ER lumen (1). Both HA and NA receive multiple N-linked glycans which have been shown to affect activity and antigenicity but mainly function in folding efficiency (21-24). The HA protein is formed through trimerization of independently folded monomers while the NA tetramer results from association of co-translationally formed dimers (21,25,26,27). An abundance of HA and NA is produced during infection to promote oligomerization but consequences of this approach include triggering of the ER stress response, which must be blocked, and syncytia formation, which promotes cell to cell transmission (1,28,29,30)
The HA surface protein is synthesized as an inactive form denoted HA0 (1, 31, 32, 33). HA0 is then proteolytically activated through cleavage into HA1 and HA2 active subunits by trypsin-like proteases (1,31,32,33,34). IAV is fairly promiscuous in its use of these proteases, and the cleavage occurs in a multi- or mono- basic site on the HA0 protein (34,35). Highly pathogenic avian IAVs tend to have a multibasic cleavage site that is targeted by furin (36). Human and low pathogenic avian viruses tend to contain a monobasic cleavage site and utilize any available protease such as TMRPSS2, TMPRSS4, and HAT for proteolytic activation (37,38).

How it is measured or detected:
Technique | Conclusions/ uses | Example Reference
Immunofluorescence microscopy | Visualization of infected cells, can target specific proteins or processes | Martin K, Helenius A. Transport of incoming influenza virus nucleocapsids into the nucleus. J Virol (1991) 65:232–44. O’Neill RE, Jaskunas R, Blobel G, Palese P, Moroianu J. Nuclear import of influenza virus RNA can be mediated by viral nucleoprotein and transport factors required for protein import. J Biol Chem (1995) 270:22701–4. doi:10.1074/jbc.270.39.22701
In situ hybridization | Track localization of RNA viral genomes in cells | Dou D, Hernandez-Neuta I, Wang H, Ostbye H, Qian X, Thiele S, et al. Analysis of IAV replication and co-infection dynamics by a versatile RNA viral genome labeling method. Cell Rep (2017) 20:251–63. doi:10.1016/j.celrep.2017.06.021
In vitro polyadenylation assay | Identify sequences important for polyadenylation | Poon LL, Pritlove DC, Fodor E, Brownlee GG. Direct evidence that the poly(A) tail of influenza A virus mRNA is synthesized by reiterative copying of a U track in the virion RNA template. J Virol (1999) 73:3473–6.
Plasmid expression measured by Northern Blot | Analyze differences in splicing efficiencies | Backstrom Winquist E, Abdurahman S, Tranell A, Lindstrom S, Tingsborg S, Schwartz S. Inefficient splicing of segment 7 and 8 mRNAs is an inherent property of influenza virus A/Brevig Mission/1918/1 (H1N1) that causes elevated expression of NS1 protein. Virology (2012) 422:46–58. doi:10.1016/j.virol.2011.10.004
Single molecule FRET | Molecule- molecule interactions | Robb NC, Te Velthuis AJ, Wieneke R, Tampé R, Cordes T, Fodor E, Kapanidis AN. Single-molecule FRET reveals the pre-initiation and initiation conformations of influenza virus promoter RNA. Nucleic Acids Res. 2016 Dec 1;44(21):10304-10315. doi: 10.1093/nar/gkw884. Epub 2016 Sep 30. PMID: 27694620; PMCID: PMC5137447.

References:
- Dou, D., Revol, R., Ostbye, H., Wang, H., and Daniels, R., Influenza A Virus Cell Entry, Replication, Virion Assembly and Movement. Front. Immunol. 20 July 2018. https://doi.org/10.3389/fimmu.2018.01581
- Martin K, Helenius A. Transport of incoming influenza virus nucleocapsids into the nucleus. J Virol (1991) 65:232–44.
- Kemler I, Whittaker G, Helenius A. Nuclear import of microinjected influenza virus ribonucleoproteins. Virology (1994) 202:1028–33. doi:10.1006/viro.1994.1432
- O’Neill RE, Jaskunas R, Blobel G, Palese P, Moroianu J. Nuclear import of influenza virus RNA can be mediated by viral nucleoprotein and transport factors required for protein import. J Biol Chem (1995) 270:22701–4. doi:10.1074/jbc.270.39.22701
- Wang P, Palese P, O’Neill RE. The NPI-1/NPI-3 (karyopherin alpha) binding site on the influenza a virus nucleoprotein NP is a nonconventional nuclear localization signal. J Virol (1997) 71:1850–6.
- Cros JF, Garcia-Sastre A, Palese P. An unconventional NLS is critical for the nuclear import of the influenza A virus nucleoprotein and ribonucleoprotein. Traffic (2005) 6:205–13. doi:10.1111/j.1600-0854.2005.00263.x
- Wu WW, Weaver LL, Pante N. Ultrastructural analysis of the nuclear localization sequences on influenza A ribonucleoprotein complexes. J Mol Biol (2007) 374:910–6. doi:10.1016/j.jmb.2007.10.022
- Chou YY, Heaton NS, Gao Q, Palese P, Singer RH, Lionnet T. Colocalization of different influenza viral RNA segments in the cytoplasm before viral budding as shown by single-molecule sensitivity FISH analysis. PLoS Pathog (2013) 9:e1003358. doi:10.1371/journal.ppat.1003358
- Dou D, Hernandez-Neuta I, Wang H, Ostbye H, Qian X, Thiele S, et al. Analysis of IAV replication and co-infection dynamics by a versatile RNA viral genome labeling method. Cell Rep (2017) 20:251–63. doi:10.1016/j.celrep.2017.06.021
- Robb NC, Te Velthuis AJ, Wieneke R, Tampe R, Cordes T, Fodor E, et al. Single-molecule FRET reveals the pre-initiation and initiation conformations of influenza virus promoter RNA. Nucleic Acids Res (2016) 44:10304–15. doi:10.1093/nar/gkw884
- Reich S, Guilligay D, Pflug A, Malet H, Berger I, Crepin T, et al. Structural insight into cap-snatching and RNA synthesis by influenza polymerase. Nature (2014) 516:361–6. doi:10.1038/nature14009
- Plotch SJ, Bouloy M, Ulmanen I, Krug RM. A unique cap(m7GpppXm)-dependent influenza virion endonuclease cleaves capped RNAs to generate the primers that initiate viral RNA transcription. Cell (1981) 23:847–58. doi:10.1016/0092-8674(81)90449-9
- Robertson JS, Schubert M, Lazzarini RA. Polyadenylation sites for influenza virus mRNA. J Virol (1981) 38:157–63.
- Poon LL, Pritlove DC, Fodor E, Brownlee GG. Direct evidence that the poly(A) tail of influenza A virus mRNA is synthesized by reiterative copying of a U track in the virion RNA template. J Virol (1999) 73:3473–6.
- Dubois J, Terrier O, Rosa-Calatrava M. Influenza viruses and mRNA splicing: doing more with less. MBio (2014) 5:e70–14. doi:10.1128/mBio.00070-14
- Inglis SC, Brown CM. Differences in the control of virus mRNA splicing during permissive or abortive infection with influenza A (fowl plague) virus. J Gen Virol (1984) 65(Pt 1):153–64. doi:10.1099/0022-1317-65-1-153
- Valcarcel J, Portela A, Ortin J. Regulated M1 mRNA splicing in influenza virus-infected cells. J Gen Virol (1991) 72(Pt 6):1301–8. doi:10.1099/0022-1317-72-6-1301
- Robb NC, Fodor E. The accumulation of influenza A virus segment 7 spliced mRNAs is regulated by the NS1 protein. J Gen Virol (2012) 93:113–8. doi:10.1099/vir.0.035485-0
- Backstrom Winquist E, Abdurahman S, Tranell A, Lindstrom S, Tingsborg S, Schwartz S. Inefficient splicing of segment 7 and 8 mRNAs is an inherent property of influenza virus A/Brevig Mission/1918/1 (H1N1) that causes elevated expression of NS1 protein. Virology (2012) 422:46–58. doi:10.1016/j.virol.2011.10.004
- Amorim MJ, Bruce EA, Read EK, Foeglein A, Mahen R, Stuart AD, et al. A Rab11- and microtubule-dependent mechanism for cytoplasmic transport of influenza A virus viral RNA. J Virol (2011) 85:4143–56. doi:10.1128/JVI.02606-10
- Wang N, Glidden EJ, Murphy SR, Pearse BR, Hebert DN. The cotranslational maturation program for the type II membrane glycoprotein influenza neuraminidase. J Biol Chem (2008) 283:33826–37. doi:10.1074/jbc.M806897200
- Daniels R, Svedine S, Hebert DN. N-linked carbohydrates act as lumenal maturation and quality control protein tags. Cell Biochem Biophys (2004) 41:113–38. doi:10.1385/CBB:41:1:113
- Hebert DN, Zhang JX, Chen W, Foellmer B, Helenius A. The number and location of glycans on influenza hemagglutinin determine folding and association with calnexin and calreticulin. J Cell Biol (1997) 139:613–23. doi:10.1083/jcb.139.3.613
- Powell H, Pekosz A. Neuraminidase antigenic drift of H3N2 clade 3c.2a viruses alters virus replication, enzymatic activity, and inhibitory antibody binding. Plos Pathogens (2020). https://doi.org/10.1371/journal.ppat.1008411
- Saito T, Taylor G, Webster RG. Steps in maturation of influenza A virus neuraminidase. J Virol (1995) 69:5011–7.
- da Silva DV, Nordholm J, Madjo U, Pfeiffer A, Daniels R. Assembly of subtype 1 influenza neuraminidase is driven by both the transmembrane and head domains. J Biol Chem (2013) 288:644–53. doi:10.1074/jbc.M112.424150
- da Silva DV, Nordholm J, Dou D, Wang H, Rossman JS, Daniels R. The influenza virus neuraminidase protein transmembrane and head domains have coevolved. J Virol (2015) 89:1094–104. doi:10.1128/JVI.02005-14
- Hassan IH, Zhang MS, Powers LS, Shao JQ, Baltrusaitis J, Rutkowski DT, et al. Influenza A viral replication is blocked by inhibition of the inositol-requiring enzyme 1 (IRE1) stress pathway. J Biol Chem (2012) 287:4679–89. doi:10.1074/jbc.M111.284695
- Roberson EC, Tully JE, Guala AS, Reiss JN, Godburn KE, Pociask DA, et al. Influenza induces endoplasmic reticulum stress, caspase-12-dependent apoptosis, and c-Jun N-terminal kinase-mediated transforming growth factor-beta release in lung epithelial cells. Am J Respir Cell Mol Biol (2012) 46:573–81. doi:10.1165/rcmb.2010-0460OC
- Cifuentes-Muñoz N, Dutch RE, Cattaneo R. Direct cell-to-cell transmission of respiratory viruses: The fast lanes. PLoS Pathog. 2018 Jun 28;14(6):e1007015. doi: 10.1371/journal.ppat.1007015. PMID: 29953542; PMCID: PMC6023113.
- Klenk HD, Rott R, Orlich M, Blodorn J.Activation of influenza A viruses by trypsin treatment. Virology (1975) 68:426–39. 10.1016/0042-6822(75)90284-6
- Huang RT, Rott R, Klenk HD. Influenza viruses cause hemolysis and fusion of cells. Virology (1981) 110:243–7. 10.1016/0042-6822(81)90030-1
- Maeda T, Kawasaki K, Ohnishi S. Interaction of influenza virus hemagglutinin with target membrane lipids is a key step in virus-induced hemolysis and fusion at pH 5.2. Proc Natl Acad Sci U S A (1981) 78:4133–7. 10.1073/pnas.78.7.4133
- Kido, H., Okumura, Y., Yamada, H., Quang Le, T. & Yano, M. Proteases essential for human influenza virus entry into cells and their inhibitors as potential therapeutic agents. Curr Pharm Des 13, 405–414 (2007))
- Bottcher-Friebertshauser E, Garten W, Matrosovich M, Klenk HD. The hemagglutinin: a determinant of pathogenicity. Curr Top Microbiol Immunol (2014) 385:3–34. 10.1007/82_2014_384
- Stieneke-Grober A, Vey M, Angliker H, Shaw E, Thomas G, Roberts C, et al. Influenza virus hemagglutinin with multibasic cleavage site is activated by furin, a subtilisin-like endoprotease. EMBO J (1992) 11:2407–14.
- Bottcher E, Matrosovich T, Beyerle M, Klenk HD, Garten W, Matrosovich M. Proteolytic activation of influenza viruses by serine proteases TMPRSS2 and HAT from human airway epithelium. J Virol (2006) 80:9896–8. 10.1128/JVI.01118-06
- Chaipan C, Kobasa D, Bertram S, Glowacka I, Steffen I, Tsegaye TS, et al. Proteolytic activation of the 1918 influenza virus hemagglutinin. J Virol (2009) 83:3200–11. 10.1128/JVI.02205-08
- Lingwood D, Simons K. Lipid rafts as a membrane-organizing principle. Science (2010) 327:46–50. 10.1126/science.1174621
- Chen BJ, Leser GP, Morita E, Lamb RA. Influenza virus hemagglutinin and neuraminidase, but not the matrix protein, are required for assembly and budding of plasmid-derived virus-like particles. J Virol (2007) 81:7111–23. 10.1128/JVI.00361-07
- Lai JC, Chan WW, Kien F, Nicholls JM, Peiris JS, Garcia JM. Formation of virus-like particles from human cell lines exclusively expressing influenza neuraminidase. J Gen Virol (2010) 91:2322–30. 10.1099/vir.0.019935-0
- Yondola MA, Fernandes F, Belicha-Villanueva A, Uccelini M, Gao Q, Carter C, et al. Budding capability of the influenza virus neuraminidase can be modulated by tetherin. J Virol (2011) 85:2480–91. 10.1128/JVI.02188-10
- Chlanda P, Schraidt O, Kummer S, Riches J, Oberwinkler H, Prinz S, et al. Structural analysis of the roles of influenza A virus membrane-associated proteins in assembly and morphology. J Virol (2015) 89:8957–66. 10.1128/JVI.00592-15
- Elleman CJ, Barclay WS. The M1 matrix protein controls the filamentous phenotype of influenza A virus. Virology (2004) 321:144–53. 10.1016/j.virol.2003.12.009
- Rossman JS, Lamb RA. Viral membrane scission. Annu Rev Cell Dev Biol (2013) 29:551–69. 10.1146/annurev-cellbio-101011-155838
- Webster RG, Laver WG. Preparation and properties of antibody directed specifically against the neuraminidase of influenza virus. J Immunol(1967) 99:49–55.
- Palese P, Compans RW. Inhibition of influenza virus replication in tissue culture by 2-deoxy-2,3-dehydro-N-trifluoroacetylneuraminic acid (FANA): mechanism of action. J Gen Virol (1976) 33:159–63. 10.1099/0022-1317-33-1-159